2-dehydro-3-deoxy-D-gluconate degradation in Zymomonas mobilis subsp. mobilis (strain ATCC 31821 / ZM4 / CP4)

Class: Carbohydrate acid metabolism

Sub-pathway: D-glyceraldehyde 3-phosphate and pyruvate from 2-dehydro-3-deoxy-D-gluconate
Step 2 of 2: 2-dehydro-3-deoxy-phosphogluconate aldolase, gene eda (ZMO0997), UniProt Q00384, EC 4.1.2.14
  2-dehydro-3-deoxy-6-phospho-D-gluconate = D-glyceraldehyde 3-phosphate + pyruvate [RHEA:17089] PMID:1809834
  Location: Cytoplasm
  Function: Involved in the degradation of glucose via the Entner-Doudoroff pathway (PubMed:1809834). Catalyzes the reversible, stereospecific retro-aldol cleavage of 2-keto-3-deoxy-6-phosphogluconate (KDPG) to pyruvate and D-glyceraldehyde-3-phosphate (PubMed:1809834).
